EC 3.4.22.64: caspase-11 (BRENDA) (part 2 of 4)
Reaction: strict requirement for Asp at the P1 position and has a preferred cleavage sequence of (Ile/Leu/Val/Phe)-Gly-His-Asp-/-
Function in Mus musculus: physiological function caspase-11 contributes to in ipsilateral dorsal horn of spinal cord, and consequently to pain hypersensitivity in the later phase of complete Freund's adjuvant (CFA)-induced pain of mice. Persistent neuroinflammation and central sensitization play important roles in the pathogenesis of chronic pain disease. Caspase-11 is a critical modulator of inflammation of the central nervous system [Liu 2023]; evolution (caspase-11 belongs to the caspase family and is an homologous protein of caspase-1, phylogenetic tree, relationship between caspase-1 and caspase-11 and tertiary structure comparison, overview) [Huang 2019]; malfunction (binding-deficient CARD-domain point mutants in procaspase-11 do not respond to LPS with oligomerization or activation and failed to induce pyroptosis upon LPS electroporation or bacterial infections, indicating that the binding site of LPS is located on the CARD domain of procaspase-11. Caspase-11 deficiency does not affect the maturation of IL-1beta and IL-18 following Gram-negative bacterial injection, while the mature IL-1beta and IL-18 in CASP1-/-/CASP11-/- macrophages are significantly reduced) [Huang 2019]; metabolism (caspase-11, a specific sensor for intracellular lipopolysaccharide recognition, mediates the non-canonical inflammatory pathway of pyroptosis. Pyroptosis is a type of programmed cell death that, along with inflammation, is mainly regulated by two main pathways, cysteinyl aspartate specific proteinase (caspase)-1-induced canonical inflammatory pathway and caspase-11-induced non-canonical inflammatory pathway. The non-canonical inflammatory pathway-induced pyroptosis is a unique immune response in response to Gram-negative bacteria. It is induced by lipopolysaccharide (LPS) on the surface of Gram-negative bacteria. This activates caspase-11 which, in turn, activates a series of downstream proteins eventually forming protein pores on the cell membrane and inducing cell sacrificial processes. Key role caspase-11 plays in the activation of pyroptosis and inflammation. The non-canonical inflammatory pathway is divided into two parts: initiation and excitation, both of which are activated by LPS, regulation of caspase-11 involved non-canonical inflammation, detailed overview) [Huang 2019]; morphological changes of programmed cell death, detailed overview [Huang 2019]; physiological function (caspase-11 is a specific sensor for intracellular lipopolysaccharide recognition. Key role caspase-11 plays in the activation of pyroptosis and inflammation. When caspase-11 is activated, it induces the downstream substrate GSDM D to cleave into the N terminal and C terminal domains, with the N-terminal domain on the cell membrane. Cleavage removes the C-terminal fragment (GSDMD-CT). The N-terminal oligomerizes in membranes to form pores that triggers pyroptosis) [Huang 2019]
Function in Mus musculus: evolution (caspase-11, -4, and -5 belong to a family of aspartate-specific cysteine proteases. Their activation requires oligomerization and autoproteolysis. Caspase-11, -4, and -5 contain an N-terminal death fold named caspase recruitment domain (CARD) and a C-terminal catalytic domain) [Liu 2020]; malfunction (mutations in the hydrophobic interface abolish the aggregation of caspase-11 in vitro) [Liu 2020]; metabolism (murine caspase-11 is the key enzyme of the non-canonical inflammasome pathway that can respond to intracellular LPS and induce pyroptosis. The hydrophobic interface is critical for the cellular activation of the caspase-11 inflammasome) [Liu 2020]; caspase-11-mediated gasdermin D (GSDMD) cleavage and cell death are dependent on the hydrophobic surface on H1 2 of CARD. The hydrophobic interface is critical for the cellular activation of the caspase-11 inflammasome [Liu 2020]; physiological function (sensing of cytoplasmic lipopolysaccharide (LPS) results in the self-cleavage and activation of caspase-11. The activated caspase can then drive the canonical inflammasome pathway to induce pyroptosis. The activation of caspase-11 is involved in the development of inflammatory responses, such as lethal sepsis, making it an important target for drug development) [Liu 2020]; metabolism (although both caspase-1 and caspase-11 can cleave gasdermin D in macrophages and neutrophils, NLRC4-activated caspase-1 triggers pyroptosis in macrophages, but this pathway does not trigger pyroptosis in neutrophils. In contrast, caspase-11 triggers pyroptosis in both macrophages and neutrophils. Cell fates are dictated not simply by the pathogen or inflammasome, but also by how the cell is wired to respond to detection events. In macrophages, caspase-1 is more efficient than caspase-11 at cleaving gasdermin D in response to Burkholderia thailandensis. Caspase-1 alone cannot clear Burkholderia thailandensis infection) [Kovacs 2020]; physiological function (macrophages detect Burkholderia thailandensis via NLRC4, triggering the release of interleukin (IL)-18 and driving an essential interferon (IFN)-gamma response that primes caspase-11. The neutrophil caspase-11 is essential to defend against the cytosol-invasive bacterium. Caspase-11 can cleave gasdermin D to cause pyroptosis, eliminating intracellular replication niches. The IFN-gamma-producing cells are a mixture of natural killer (NK) and T cells. In neutrophils, caspase-1 (EC 3.4.22.36) and caspase-11 activation lead to gasdermin D cleavage, but only caspase-11 activation leads to pyroptosis that is necessary for clearance of this cytosol-invasive pathogen in vivo. The caspase-11 inflammasome monitors for lipopolysaccharide (LPS) contamination as a marker for the virulence trait of cytosolic invasion. Cellular detection mechanism, overview. Multiple lymphocyte populations respond to Burkholderia thailandensis infection. Absolute requirement for caspase-11 and gasdermin D in neutrophils during Burkholderia thailandensis infection in mice) [Kovacs 2020]
Function in Mus musculus: malfunction (wild-type caspase-11 recruits catalytically inactive caspase-11 to speck complexes independently of trans-processing. Catalytically inactive enzyme mutant and non-cleavable enzyme mutant show highly reduced speck formation) [Akuma 2024]; metabolism (caspases-1 and -11 are inflammatory caspases that are recruited into inflammasome supramolecular organizing centers (SMOCs), which mediate the effector function of the PRR signaling pathway in response to microbial infection or pathologic stimulus, in response to the cytosolic presence of pathogen-derived signals or molecules. Caspase-11 autoprocessing mediates noncanonical inflammasome assembly, overview) [Akuma 2024]; physiological function (inflammasomes recruit caspases to undergo proximity-induced autoprocessing into an enzymatically active form that cleaves downstream targets. Binding of bacterial LPS to its cytosolic sensor, caspase-11 (Casp11), promotes Casp11 aggregation within a high-molecular-weight complex known as the noncanonical inflammasome, where it is activated to cleave gasdermin D and induce pyroptosis. Casp11 catalytic activity and autoprocessing are required for Casp11 to form LPS-induced specks in macrophages and both catalytic activity and autoprocessing are required for Casp11 speck formation downstream of homodimerization in an ectopic expression system, and processing of Casp11 via ectopically expressed TEV protease is sufficient to induce Casp11 speck formation, detailed overview. Caspase-11 autoprocessing mediates noncanonical inflammasome assembly) [Akuma 2024]; malfunction (CASP11 deficiency improves clearance of intracellular MRSA in vitro and in vivo. Caspase-11 deficiency allows increased association of MRSA-containing vacuoles with mitochondria. Induction of mitochondrial superoxide by antimycin A (Ant A) improves MRSA eradication in casp11-/- cells, where mitochondria remain in the vicinity of the bacterium, while in wild-type macrophages, Ant A does not affect MRSA persistence. When mitochondrial dissociation is prevented by the actin depolymerizing agent cytochalasin D, Ant A effectively reduces MRSA numbers. Moreover, the absence of CASP11 leads to reduced cleavage of CASP1, IL-1beta, and CASP7, as well as to reduced production of CXCL1/KC. Reduced secretion of IL-1alpha and CXCL1/KC is found only in casp11-/- macrophages, not in caspase1-/- macrophages. Mitochondrial ROS (mtROS) contribute to MRSA clearance in casp11-/- macrophages) [Krause 2019]
Function in Mus musculus: metabolism (inhibition of the actin cytoskeleton prevents the dissociation of MRSA-containing phagosomes from mitochondria and leads to bacterial killing. Caspase-11 counteracts mitochondrial ROS-mediated clearance of Staphylococcus aureus in macrophages) [Krause 2019]; physiological function (inflammatory caspase-11/caspase-4 (CASP11) contributes to non-canonical NLRP3 inflammasome activation and subsequent inflammation. Methicillin-resistant Staphylococcus aureus (MRSA) is capable of persisting within professional phagocytes including macrophages. Caspase-11 counteracts mitochondrial ROS-mediated clearance of Staphylococcus aureus in macrophages, role for CASP11 in facilitating MRSA survival within murine macrophages and in promoting the persistence of Gram-positive bacteria, overview. MRSA actively prevents the recruitment of mitochondria to the vicinity of the vacuoles they reside in to avoid intracellular demise. This process requires CASP11) [Krause 2019]; physiological function (the Classical biotype of Vibrio cholerae triggers caspase-11-dependent non-canonical inflammasome activation in macrophages following CT-mediated cytosolic delivery of LPS. In contrast to the Classical biotype, El Tor Vibrio cholerae induces IL-1beta maturation and secretion in a caspase-11- and CT-independent manner, overview. El Tor Vibrio cholerae (N16961 strain, originally isolated from a cholera patient in Bangladesh) engages the canonical Nlrp3 inflammasome for IL-1b secretion through its accessory hlyA toxin. Vibrio cholerae El Tor biotype does not trigger caspase-11 activation, but instead triggers parallel Nlrp3- and pyrin-dependent pathways toward canonical inflammasome activation to induce IL-1beta-mediated inflammatory responses) [Mamantopoulos 2019]; malfunction (deletion of the Casp4 gene, which encodes caspase-11, impairs the activation of S1P and SREBP1 as well as alters the expression of genes regulated by SREBP1 in macrophages. Casp4 deletion tends to decrease the upregulation of Srebf1a expression induced by LPS, though the difference does not reach statistical significance. This attenuation of Srebf1a induction in Casp4-/- cells might be due to reduced SREBP1 activity because the Srebf1 promoter is autoregulated by SREBP) [Cheng 2023]; metabolism (the caspase-11/S1P pathway activates SREBP1 in response to LPS, thus regulating subsequent macrophage activation) [Cheng 2023]; physiological function (mouse caspase-11 contributes to SREBP1 activation in the inflammatory response of macrophages, site-1 protease (S1P) is an enzyme that mediates the cleavage and activation of SREBP1. Caspase-11 promotes the processing of S1P - caspase-11 directly associates with S1P and cleaves it at a specific site - and is required for SREBP1 activation in the inflammatory response to LPS. Caspase-11 is required for nuclear translocation of SREBP1 in response to LPS and is important for SREBP1-dependent gene regulation) [Cheng 2023]
Function in Mus musculus: evolution (caspase-11 belongs to the inflammatory caspases) [Zaslona 2020]; malfunction (prostaglandin 2 (PGE2) inhibits caspase-11-driven IL-1beta production and pyroptosis in a murine model of peritonitis. In vivo inhibition of caspase-11 will effectively attenuate the inflammatory and pyroptotic cascades that occur during ulcer development or perforation) [Zaslona 2020]; physiological function (murine caspase-11 is an essential mediator of sepsis. Primary murine macrophages infected with Helicobacter pylori upregulate caspase-1 (the orthologue of human caspase-4, EC 3.4.22.57), activate caspase-1, and secrete IL-1beta. Pathological role of caspase-4/11 in peptic ulcer disease, caspase-11 contributes to the inflammation and mucosal damage that occur during ulcer formation. Perforated peptic ulcers can lead to peritonitis and, subsequently, sepsis. Caspase-11-mediated pyroptosis causes the release of damage-associated molecular patterns (DAMPs) and ATP, which can subsequently activate NLRP3 and caspase-1, which will serve to further boost pyroptosis levels) [Zaslona 2020]; evolution (caspases-4 and -5 are the human orthologues of murine caspase-11, sharing with it 68% and 47% amino acid sequence identity, respectively) [Agnew 2021]; malfunction (the increased susceptibility of caspase-11 deficient mice to colitis-associated carcinogenesis (CAC) is associated with decreased STAT1 activity, identifying an anti-tumor role for caspase-11 during CAC via its ability to provide positive enhance STAT1 activation. Casp-11-/- intestinal epithelial cells (IECs) are significantly more susceptible to CAC than wild-type IECs. Colons from CAC-treated Casp-11-/- mice have increased expression of proteins associated with early-stage angiogenesis, suggesting that caspase-11 may have a role in inflammation- and cancer-associated angiogenesis. Caspase-11 activation is significantly impaired in GBPchro3-deficient macrophages) [Agnew 2021]; metabolism (IRGMs are involved in regulating vacuole/lysosome stability and regulate caspase-11 activity, as well as HMGB1, that binds LPS, entering macrophages/endothelial cells via RAGE-mediated endocytosis, promoting lysosomal rupture and LPS release. Another cytokine that acts as a major regulator of caspase-11 expression is IFN-gamma) [Agnew 2021]; the enzymatic activity of caspases is ruled by a dominant specificity for aspartic acid containing proteins and a cysteine side chain that acts as a catalytic nucleophile to employ peptide cleavage. Caspase-11 structure analysis and comparison [Agnew 2021]
Function in Mus musculus: physiological function (caspase-11 is an essential endogenous receptor for LPS, which binds to the CARD domain of caspase-11 through its lipid A tail moiety to regulate caspase-11 activation. Caspase-11 upregulation occurs as a result of PAMP and/or cytokine signaling and can be amplified by complement signaling) [Agnew 2021]; metabolism (inflammatory caspases drive two recognized pyroptotic pathways. Caspase-1 activates the canonical pathway, whereas mouse caspase-4 (also known as caspase-11) and human caspase-4 and caspase-5 initiate the noncanonical pathway. Caspase-4 and caspase-11 are usually considered to be orthologues, even though they may have different biological activities) [Bibo-Verdugo 2022]; malfunction (the increase in pyroptosis-related protein expression induced by LPS is attenuated with caspase-11 knockout, both in vitro and in vivo. Comparison of pyroptotic cell death of tubular epithelial cells in renal tissue of wild-type mice and caspase-11-/- mice after an LPS challenge. Knockout of caspase-11 improves animal survival after lipopolysaccharide stimulation. Knockout of caspase-11 results in decreased expression of mature IL-1beta in kidney tissue following endotoxemia. Similarly, serum IL-1beta levels are also significantly lower in caspase-11-/- mice than in control mice after LPS challenge) [Ye 2019]; physiological function (caspase-11 mediates pyroptosis of tubular epithelial cells and septic acute kidney injury. Caspase-11 induces pyroptosis, a form of programmed cell death that plays a critical role in endotoxic shock. LPS-induced sepsis results in lytic death of RTECs, accompanied by increased expression of the pyroptosis-related proteins caspase-11 and Gsdmd. Caspase-11 activation is required for generation of mature IL-1beta and Gsdmd in endotoxic acute kidney injury (AKI), mechanisms by which caspase-11 activation induces AKI, overview) [Ye 2019]; malfunction (caspase-11 knockout mice exhibit attenuated deterioration of renal functional, reduced tubular damage, reduced macrophage and neutrophil infiltration, and decreased urinary IL-18 excretion after cisplatin treatment. Expression of caspase-11 is significantly increased after cisplatin or hypoxia-reoxygenation treatment. Knockout of GSDMD suppresses the excretion of IL-18 in urine after cisplatin treatment) [Miao 2019]; metabolism (caspase-11/GSDMD dependent tubule cell pyroptosis plays a significant role in initiating tubular cell damage, urinary IL-18 excretion and renal functional deterioration in acute kidney injury) [Miao 2019]
Function in Mus musculus: physiological function (caspase-11 is a cysteine protease that promotes cell pyroptosis. Cleavage of gasdermin D by caspase-11 promotes tubular epithelial cell pyroptosis and urinary IL-18 excretion in acute kidney injury. Inflammation and tubular cell death are the hallmarks of acute kidney injury. Upregulation of caspase-11 by either cisplatin or ischemia-reperfusion leads to cleavage of gasdermin D (GSDMD) into GSDMD-N, which translocates to the plasma membrane, thus triggering cell pyroptosis, and facilitates IL-18 release in primary cultured renal tubular cells. GSDMD is the specific substrate of caspasae-11 and the molecular biomarker of pyroptosis) [Miao 2019]; metabolism (dimerisation of caspase-4, but not caspase-11, induces the cleavage of human and murine pro-IL-1beta in cells) [Chan 2023]; caspase-11 auto-processing activates the enzyme [Chan 2023]; physiological function (the noncanonical inflammasome is a signalling complex critical for cell defence against cytosolic Gram-negative bacteria. A key step in the human noncanonical inflammasome pathway involves unleashing the proteolytic activity of caspase-4 within this complex. The enzyme directly cleaves GSDMD, which is consistent with established functions for murine caspase-11 in initiating cell death independently of caspase-1. Caspase-11, the murine counterpart of caspase-4, acquires protease activity within the noncanonical inflammasome by forming a dimer that self-cleaves at D285 to cleave gasdermin D (GSDMD)) [Chan 2023]; malfunction (deletion of caspase-11 or Gsdmd, inhibition of LPS-caspase-11 interaction, or neutralizing IL-1alpha uniformly reduces intestinal inflammation, tissue damage, donor T cell expansion, and mortality in allo-HSCT. Importantly, Caspase-11 deficiency does not decrease the graft-versus-leukemia (GVL) activity, which is essential to prevent cancer relapse. Caspase-11 deficiency preserves GVL activity, overview. Loss of caspase-11 renders mice susceptible to Burkholderia pseudomallei, a Gram-negative bacterium. Neutralizing IL-1alpha attenuates GVHD. Overactivation of caspase-11 in endotoxemia or polymicrobial sepsis leads to organ injury and lethality. Dysregulated activation of caspase-11 also contributes to the pathogenesis of age-related macular degeneration) [Lu 2019]; metabolism (caspase-11 is a cytosolic LPS receptor that senses various Gram-negative bacteria infections. Caspase-11 enhances GVHD through gasdermin D (GSDMD). GSDMD is a caspase-11 substrate that directly triggers pyroptosis) [Lu 2019]
Function in Mus musculus: physiological function (caspase-11 is a cytosolic LPS receptor that senses various Gram-negative bacteria infections. Caspase-11 is the cytosolic receptor for bacterial endotoxin (lipopolysaccharide, LPS). Caspase-11 signaling enhances graft-versus-host disease (GVHD). Allogeneic hematopoietic stem cell transplantation (allo-HSCT) markedly increases the LPS-caspase-11 interaction, leading to the cleavage of gasdermin D (GSDMD). Caspase-11 and GSDMD mediate the release of interleukin-1alpha (IL-1alpha) in allo-HSCT. Upon activation by intracellular LPS, caspase-11 oligomerizes into protein complexes and enzymatically cleaves gasdermin D (GSDMD) into pore-forming peptides, leading to a lytic form of cell death, termed pyroptosis. This process destroys the intracellular niche for microbes and triggers inflammation by releasing alarmins, such as IL-1alpha) [Lu 2019]; malfunction (ADP-riboxanation of the Arg310 in caspase-11 blocks autoprocessing of caspase-11 as well as its recognition and cleavage of gasdermin D (GSDMD). ADP-riboxanation of caspase-11 paralyses pyroptosis-mediated defence in Shigella-infected mice. Mutation of ospC3 stimulates caspase-11- and GSDMD-dependent anti-Shigella humoral immunity, generating a vaccine-like protective effect) [Li 2021]; metabolism (ADP-riboxanation of a specific arginine residue in caspase-11/4 is a bacterial virulence mechanism that prevents LPS-induced pyroptosis) [Li 2021]; physiological function (mouse caspase-11 recognizes cytosolic lipopolysaccharide (LPS) to induce pyroptosis by cleaving the pore-forming protein gasdermin D, GSDMD. This non-canonical inflammasome defends against Gram-negative bacteria. But, in contrast to infection with the cytosolic bacterium Burkholderia thailandensis, caspase-11 does not protect mice from infection with Shigella flexneri, which lives freely within the host cytosol where the inflammatory caspases reside. Shigella flexneri evades pyroptosis mediated by caspase-11 using a type III secretion system (T3SS) effector, OspC3. OspC3, but not its paralogues OspC1 and 2, covalently modifies caspase-11. Although it uses the NAD+ donor, this modification is not ADP-ribosylation, but an ADP-riboxanation modification on Arg310 in caspase-11) [Li 2021]; evolution (the regions surrounding Lys356 and Lys293 in caspase-4, EC 3.4.22.57, which interact with Glu28 and Asp30 in pro-IL-18, are not conserved in caspase-11. Instead, caspase-11 displays non-charged residues (His352 and Leu289) at these sites) [Devant 2023]
Function in Mus musculus: metabolism (mouse caspase-11 is not recruited into inflammasomes and cannot cleave IL-1beta efficiently, in contrast to human caspase-4 and caspase-5. Human caspase-4 and its mouse homologue caspase-11 possess low activity towards mouse pro-IL-18, whereas human and mouse caspase-1 cleave mouse pro-IL-18 efficiently. Analogous enzymes from dog, lemur, rabbit, and sheep cleave species-matched pro-IL-18 homologues with an efficiency comparable to human caspase-4 cleavage of human pro-IL18) [Devant 2023]; physiological function (in contrast to the human enzyme, mouse caspase-11 does not function as a sensor and effector that mediates cleavage and release of IL-18, and is not involved in canonical inflammasomes) [Devant 2023]
Expression in Mus musculus: Lipopolysaccharide treatment or type I IFN treatment alone does not cause caspase-11-dependent cell death [Shin 2013]; up-regulated (type I IFN signaling is sufficient to induce caspase-11 upregulation and processing. The adaptor protein TRIF upregulates procaspase-11 expression, and this upregulation is required for caspase-11 processing and activation) [Shin 2013]; up-regulated (bacterial lipopolysaccharide stimulation of caspase-11 expression in several mouse tissues, particularly in the spleen) [Ng 2013]; induction of procaspase-11 expression is delayed in Myd88-/- macrophages infected with DELTAFlag Salmonella typhimurium, although procaspase-11 processing itself remains intact [Vigano 2013]; up-regulated (cytosolic infection of cells with Burkholderia species and cytyosolic mutants of Salmonella typhimurium and Legionella pneumophila trigger the enzyme) [Aachoui 2013]; up-regulated (TLR 2 promotes the expression of caspase-11 by activating the NF-kappaB-transduction of the Myd88. TLR 3 also promotes the expression of caspase-11 by inducing the production of IFN-alpha/beta (IFN-I). After transcription and translation, a large amount of procaspase-11 and proIL-1beta, proIL-18 is generated and distributed in the cytoplasm) [Huang 2019]; up-regulated (CASP11 is induced by infection or other pathologic stress. Upregulation of CASP11 in cell lysates of infected wild-type as well as casp1-/- macrophages) [Krause 2019]; up-regulated (mRNA expression of Casp4, which encodes caspase-11, starts to increase at 1 h and reaches its peak at 6 h after treatment with LPS) [Cheng 2023]; up-regulated (caspase-11 expression is increased following Helicobacter pylori strain NCTC11638 infection in macrophages. Prostaglandins (PGs) inhibit caspase-11 upregulation, IL-1beta production, and pyroptosis in mice) [Zaslona 2020]; up-regulated (caspase-11 expression is stimulated by TLR signaling, IL-1 signaling, mitochondrial DNA damage, the complement pathway, and IFN signaling involving receptors TLR2, TLR3, TLR4, TLR5, ILR9, IL-1R, mtDNA, C3aR, IFNAR, and IFNGR: The responsible stimulators of the receptors are Pam3CSK4, dsRNA, LPS, flagellin, CpG-rich DNA, interleukin-1beta, c-Gas-STING, C3a, and IFNalpha/beta. Involved pathways and regulation mechanisms, detailed overview) [Agnew 2021]; up-regulated (increase in pyroptosis-related protein expression is induced by LPS) [Ye 2019]; up-regulated (caspase-11 is upregulated of by either cisplatin or ischemia-reperfusion) [Miao 2019]
Localisation in Mus musculus: Flightless-I regulates the subcellular distribution of caspase-11 by promoting its localization at the cell leading edge [Li 2008]; cytosol [Shin 2013, Ng 2013, Vigano 2013, Stowe 2015, Perlee 2020, Kovacs 2020, Akuma 2024, Mamantopoulos 2019, Zaslona 2020, Chan 2023, Lu 2019, Li 2021]; cytoplasm [Huang 2019, Cheng 2023]; mitochondrion [Krause 2019]; endosome [Cheng 2023]; Golgi apparatus (caspase-11 is partly localized to the Golgi but not the endoplasmic reticulum) [Cheng 2023]
Source tissue in Mus musculus: heart [van de Craen 1997]; kidney (low activity) [van de Craen 1997]; liver (low activity) [van de Craen 1997]; lung [van de Craen 1997, Perlee 2020]; no activity detected in brain [van de Craen 1997]; skeletal muscle (low activity) [van de Craen 1997]; spleen [van de Craen 1997]; testis (low activity) [van de Craen 1997]; thymus [Wang 1996]; brain (caspase-11 is upregulated in a subpopulation of cells i brain after ischemic injury) [Kang 2000]; Neuro-2a cell (neuroblastoma cell) [Kang 2005]; leukocyte (caspase-11-deficient leukocytes are defective in migration) [Li 2007]; peritoneal macrophage [Namba 2009, Choi 2009]; bone marrow [Yi 2009]; peripheral blood [Yi 2009]; embryonic fibroblast cell line [Heo 2009, Lee 2008]; cerebral cortical neuron [Lee 2008, Ra 2009]; macrophage [Bulosan 2009, Melcher 2008, Vigano 2013, Stowe 2015, Perlee 2020, Huang 2019, Kovacs 2020, Krause 2019, Miao 2019, Lu 2019]; salivary gland [Bulosan 2009]; submandibular gland [Bulosan 2009]; astrocyte [Choi 2009]; MEF cell [Choi 2009]; macrophage (bone marrow-derived) [Kayagaki 2011, Akuma 2024]; bone marrow-derived macrophage [Ng 2013, Case 2013]; spleen (the highest expression levels of murine Casp11 gene are observed in spleens) [Ng 2013]; epithelial cell [Stowe 2015, Agnew 2021]; cornea [Sun 2018]; neutrophil (bone marrow neutrophil) [Sun 2018]; colon [Flood 2019, Agnew 2021]; intestine [Flood 2019, Agnew 2021, Lu 2019]; neutrophil [Perlee 2020, Kovacs 2020, Miao 2019, Lu 2019]; central nervous system [Liu 2023]; CASP11 is not expressed in healthy tissue unless induced by infection or other pathologic stress [Krause 2019]; macrophage (primary bone marrow-derived macrophages) [Mamantopoulos 2019]; macrophage (bone marrow-derived macrophages) [Cheng 2023]; gastric antrum (enhanced caspase-11 expression in gastric antrum biopsies from ulcer model mice) [Zaslona 2020]; macrophage (bone marrow-derived macrophages, caspase-11 expression is increased following Helicobacter pylori infection in macrophages) [Zaslona 2020]; kidney [Ye 2019, Miao 2019]; renal tubular epithelial cell [Ye 2019, Miao 2019]; epithelial cell (primary) [Chan 2023]; marrow cell (primary) [Chan 2023]; epithelium [Lu 2019]; lymphocyte (intraepithelial lymphocytes, and intestinal lamia propria lymphocytes) [Lu 2019]; mouse caspase-11 is not recruited into inflammasomes [Devant 2023]

References:
[van de Craen 1997] van de Craen, M.; Vandenabeele, P.; Declercq, W.; van den Brande, I.; van Loo, G.; Molemans, F.; Schotte, P.; van Criekinge, W.; Beyaert, R.; Fiers, W. Characterization of seven murine caspase family members (1997), FEBS Lett., 403, 61-69.
[Wang 1996] Wang, S.; Miura, M.; Jung, Y.K.; Zhu, H.; Gagliardini, V.; Shi, L.; Greenberg, A.H.; Yuan, J. Identification and characterization of Ich-3, a member of the interleukin-1beta converting enzyme (ICE)/Ced-3 family and an upstream regulator of ICE (1996), J. Biol. Chem., 271, 20580-20587.
[Kang 2000] Kang, S.J.; Wang, S.; Hara, H.; Peterson, E.P.; et al. Dual role of caspase-11 in mediating activation of caspase-1 and caspase-3 under pathological conditions (2000), J. Cell Biol., 149, 613-622.
[Kang 2005] Kang, K.; Oh, Y.K.; Choue, R.; Kang, S.J. Scutellariae radix extracts suppress ethanol-induced caspase-11 expression and cell death in N(2)a cells (2005), Brain Res. Mol. Brain Res., 142, 139-145.
[Li 2008] Li, J.; Yin, H.L.; Yuan, J. Flightless-I regulates proinflammatory caspases by selectively modulating intracellular localization and caspase activity (2008), J. Cell Biol., 181, 321-333.
[Li 2007] Li, J.; Brieher, W.M.; Scimone, M.L.; Kang, S.J.; Zhu, H.; Yin, H.; von Andrian, U.H.; Mitchison, T.; Yuan, J. Caspase-11 regulates cell migration by promoting Aip1-Cofilin-mediated actin depolymerization (2007), Nat. Cell Biol., 9, 276-286.
[Namba 2009] Namba, T.; Tanaka, K.I.; Ito, Y.; Ishihara, T.; Hoshino, T.; Gotoh, T.; Endo, M.; Sato, K.; Mizushima, T. Positive Role of CCAAT/Enhancer-Binding Protein Homologous Protein, a Transcription Factor Involved in the Endoplasmic Reticulum Stress Response in the Development of Colitis (2009), Am. J. Pathol., 174, 1786-1798.
[Yi 2009] Yi, J.Y.; Hirabayashi, Y.; Choi, Y.K.; Kodama, Y.; Kanno, J.; Han, J.H.; Inoue, T.; Yoon, B.I. Benzene activates caspase-4 and -12 at the transcription level, without an association with apoptosis, in mouse bone marrow cells lacking the p53 gene (2009), Arch. Toxicol., 83, 795-803.
[Heo 2009] Heo, H.; Yoo, L.; Shin, K.S.; Kang, S.J. Suppression of caspase-11 expression by histone deacetylase inhibitors (2009), Biochem. Biophys. Res. Commun., 378, 79-83.
[Lee 2008] Lee, J.M.; Kim, Y.J.; Ra, H.; Kang, S.J.; Han, S.; Koh, J.Y.; Kim, Y.H. The involvement of caspase-11 in TPEN-induced apoptosis (2008), FEBS Lett., 582, 1871-1876.
[Ra 2009] Ra, H.; Kim, H.L.; Lee, H.W.; Kim, Y.H. Essential role of p53 in TPEN-induced neuronal apoptosis (2009), FEBS Lett., 583, 1516-1520.
[Bulosan 2009] Bulosan, M.; Pauley, K.M.; Yo, K.; Chan, E.K.; Katz, J.; Peck, A.B.; Cha, S. Inflammatory caspases are critical for enhanced cell death in the target tissue of Sjoegrens syndrome before disease onset (2009), Immunol. Cell Biol., 87, 81-90.
[Melcher 2008] Melcher, M.; Unger, B.; Schmidt, U.; Rajantie, I.A.; Alitalo, K.; Ellmeier, W. Essential roles for the Tec family kinases Tec and Btk in M-CSF receptor signaling pathways that regulate macrophage survival (2008), J. Immunol., 180, 8048-8056.
[Choi 2009] Choi, J.R.; Heo, H.; Lang, Y.; Shin, K.S.; Kang, S.J. Apoptosis signal-regulating kinase 1 regulates the expression of caspase-11 (2009), FEBS Lett., 583, 3016-3020.
[Kayagaki 2011] Kayagaki, N.; Warming, S.; Lamkanfi, M.; Vande Walle, L.; Louie, S.; Dong, J.; Newton, K.; Qu, Y.; Liu, J.; Heldens, S.; Zhang, J.; Lee, W.P.; Roose-Girma, M.; Dixit, V.M. Non-canonical inflammasome activation targets caspase-11 (2011), Nature, 479, 117-121.
[Shin 2013] Shin, S.; Brodsky, I.E. Caspase-11: the noncanonical guardian of cytosolic sanctity (2013), Cell Host Microbe, 13, 243-245.
[Ng 2013] Ng, T.M.; Monack, D.M. Revisiting caspase-11 function in host defense (2013), Cell Host Microbe, 14, 9-14.
[Vigano 2013] Vigano, E.; Mortellaro, A. Caspase-11: the driving factor for noncanonical inflammasomes (2013), Eur. J. Immunol., 43, 2240-2245.
[Stowe 2015] Stowe, I.; Lee, B.; Kayagaki, N. Caspase-11: arming the guards against bacterial infection (2015), Immunol. Rev., 265, 75-84.
[Case 2013] Case, C.L.; Kohler, L.J.; Lima, J.B.; Strowig, T.; de Zoete, M.R.; Flavell, R.A.; Zamboni, D.S.; Roy, C.R. Caspase-11 stimulates rapid flagellin-independent pyroptosis in response to Legionella pneumophila (2013), Proc. Natl. Acad. Sci. USA, 110, 1851-1856.
[Aachoui 2013] Aachoui, Y.; Leaf, I.A.; Hagar, J.A.; Fontana, M.F.; Campos, C.G.; Zak, D.E.; Tan, M.H.; Cotter, P.A.; Vance, R.E.; Aderem, A.; Miao, E.A. Caspase-11 protects against bacteria that escape the vacuole (2013), Science, 339, 975-978.
[Sun 2018] Sun, Y.; Abbondante, S.; Karmakar, M.; De Jesus Carrion, S.; Che, C.; Hise, A.; Pearlman, E. Neutrophil caspase-11 is required for cleavage of caspase-1 and secretion of IL-1beta in Aspergillus fumigatus infection (2018), J. Immunol., 201, 2767-2775 .
[Flood 2019] Flood, B.; Manils, J.; Nulty, C.; Flis, E.; Kenealy, S.; Barber, G.; Fay, J.; Mills, K.H.G.; Kay, E.W.; Creagh, E.M. Caspase-11 regulates the tumour suppressor function of STAT1 in a murine model of colitis-associated carcinogenesis (2019), Oncogene, 38, 2658-2674 .
[Perlee 2020] Perlee, D.; de Beer, R.; Florquin, S.; van der Poll, T.; van't Veer, C.; de Vos, A.F. Caspase-11 contributes to pulmonary host defense against Klebsiella pneumoniae and local activation of coagulation (2020), Am. J. Physiol. Lung Cell Mol. Physiol., 319, L105-L114.
[Liu 2023] Liu, M.; Cao, W.; Qin, X.; Tong, J.; Wu, X.; Cheng, Y. Caspase-11 contributes to pain hypersensitivity in the later phase of CFA-induced pain of mice (2023), Brain Res., 1801, 148172.
[Huang 2019] Huang, X.; Feng, Y.; Xiong, G.; Whyte, S.; Duan, J.; Yang, Y.; Wang, K.; Yang, S.; Geng, Y.; Ou, Y.; Chen, D. Caspase-11, a specific sensor for intracellular lipopolysaccharide recognition, mediates the non-canonical inflammatory pathway of pyroptosis (2019), Cell Biosci., 9, 31.
[Liu 2020] Liu, M.; Zhou, K.; Xu, Z.; Ma, H.; Cao, X.; Yin, X.; Zeng, W.; Zahid, A.; Fu, S.; Ni, K.; Ye, X.; Zhou, Y.; Bai, L.; Zhou, R.; Jin, T. Crystal structure of caspase-11 CARD provides insights into caspase-11 activation (2020), Cell Discov., 6, 70.
[Kovacs 2020] Kovacs, S.B.; Oh, C.; Maltez, V.I.; McGlaughon, B.D.; Verma, A.; Miao, E.A.; Aachoui, Y. Neutrophil caspase-11 isessential to defend against a cytosol-invasive bacterium (2020), Cell Rep., 32, 107967.
[Akuma 2024] Akuma, D.C.; Wodzanowski, K.A.; Schwartz Wertman, R.; Exconde, P.M.; Vazquez Marrero, V.R.; Odunze, C.E.; Grubaugh, D.; Shin, S.; Taabazuing, C.; Brodsky, I.E. Catalytic activity and autoprocessing of murine caspase-11 mediate noncanonical inflammasome assembly in response to cytosolic LPS (2024), eLife, 13, e83725.
[Krause 2019] Krause, K.; Daily, K.; Estfanous, S.; Hamilton, K.; Badr, A.; Abu Khweek, A.; Hegazi, R.; Anne, M.N.; Klamer, B.; Zhang, X.; Gavrilin, M.A.; Pancholi, V.; Amer, A.O. Caspase-11 counteracts mitochondrial ROS-mediated clearance of Staphylococcus aureus in macrophages (2019), EMBO Rep., 20, e48109.
[Mamantopoulos 2019] Mamantopoulos, M.; Frising, U.C.; Asaoka, T.; van Loo, G.; Lamkanfi, M.; Wullaert, A. El Tor biotype Vibrio cholerae activates the caspase-11-independent canonical Nlrp3 and pyrin inflammasomes (2019), Front. Immunol., 10, 2463.
[Cheng 2023] Cheng, Y.; Manabe, I.; Hayakawa, S.; Endo, Y.; Oishi, Y. Caspase-11 contributes to site-1 protease cleavage and SREBP1 activation in the inflammatory response of macrophages (2023), Front. Immunol., 14, 1009973.
[Zaslona 2020] Zaslona, Z.; Flis, E.; Nulty, C.; Kearney, J.; Fitzgerald, R.; Douglas, A.R.; McNamara, D.; Smith, S.; ONeill, L.A.J.; Creagh, E.M. Caspase-4 a therapeutic target for peptic ulcer disease (2020), ImmunoHorizons, 4, 627-633.
[Agnew 2021] Agnew, A.; Nulty, C.; Creagh, E.M. Regulation, activation and function of caspase-11 during health and disease (2021), Int. J. Mol. Sci., 22, 1506.
[Bibo-Verdugo 2022] Bibo-Verdugo, B.; Joglekar, I.; Karadi Giridhar, M.N.; Ramirez, M.L.; Snipas, S.J.; Clark, A.C.; Poreba, M.; Salvesen, G.S. Resurrection of an ancient inflammatory locus reveals switch to caspase-1 specificity on a caspase-4 scaffold (2022), J. Biol. Chem., 298, 101931.
[Ye 2019] Ye, Z.; Zhang, L.; Li, R.; Dong, W.; Liu, S.; Li, Z.; Liang, H.; Wang, L.; Shi, W.; Malik, A.B.; Cheng, K.T.; Liang, X. Caspase-11 mediates pyroptosis of tubular epithelial cells and septic acute kidney injury (2019), Kidney Blood Press. Res., 44, 465-478.
[Miao 2019] Miao, N.; Yin, F.; Xie, H.; Wang, Y.; Xu, Y.; Shen, Y.; Xu, D.; Yin, J.; Wang, B.; Zhou, Z.; Cheng, Q.; Chen, P.; Xue, H.; Zhou, L.; Liu, J.; Wang, X.; Zhang, W.; Lu, L. The cleavage of gasdermin D by caspase-11 promotes tubular epithelial cell pyroptosis and urinary IL-18 excretion in acute kidney injury (2019), Kidney Int., 96, 1105-1120.
[Chan 2023] Chan, A.H.; Burgener, S.S.; Vezyrgiannis, K.; Wang, X.; Acklam, J.; Von Pein, J.B.; Pizzuto, M.; Labzin, L.I.; Boucher, D.; Schroder, K. Caspase-4 dimerisation and D289 auto-processing elicit an interleukin-1beta-converting enzyme (2023), Life Sci. Alliance, 6, e202301908.
[Lu 2019] Lu, Y.; Meng, R.; Wang, X.; Xu, Y.; Tang, Y.; Wu, J.; Xue, Q.; Yu, S.; Duan, M.; Shan, D.; Wang, Q.; Wang, H.; Billiar, T.R.; Xiao, X.; Chen, F.; Lu, B. Caspase-11 signaling enhances graft-versus-host disease (2019), Nat. Commun., 10, 4044.
[Li 2021] Li, Z.; Liu, W.; Fu, J.; Cheng, S.; Xu, Y.; Wang, Z.; Liu, X.; Shi, X.; Liu, Y.; Qi, X.; Liu, X.; Ding, J.; Shao, F. Shigella evades pyroptosis by arginine ADP-riboxanation of caspase-11 (2021), Nature, 599, 290-295.
[Devant 2023] Devant, P.; Dong, Y.; Mintseris, J.; Ma, W.; Gygi, S.P.; Wu, H.; Kagan, J.C. Structural insights into cytokine cleavage by inflammatory caspase-4 (2023), Nature, 624, 451-459.